Regulon: PaaR regulon
Organism: Burkholderia vietnamiensis G4
Source: RegPrecise 3
Regulator type: Transcription factor
Regulation mode: repressor
Size: 16 genes in 4 operons
Method: comparative genomics reconstruction; positions are relative to the first gene's start codon
Biological process: Phenylacetic acid degradation
Effector: Phenylacetyl-CoA
Regulator family: TetR
Regulator locus tag: Bcep1808_0306
Regulog: PaaR - Burkholderia

Regulated operons:
Operon paaH-paaK2-paaF2
  Site: ATCTACCGACCGGTCGGTTTAT at -61 (score 6.6)
  paaH (Bcep1808_5069): 3-hydroxybutyryl-CoA dehydrogenase (EC 1.1.1.157)
  paaK2 (Bcep1808_5068): Phenylacetate-coenzyme A ligase (EC 6.2.1.30)
  paaF2 (Bcep1808_5067): Enoyl-CoA hydratase (EC 4.2.1.17)
Operon paaZ-paaJ-paaF-paaY-paaK
  Site: TCCGACCAACCGGTCGGTTAAT at -63 (score 6.4)
  paaZ (Bcep1808_0520): Aldehyde dehydrogenase (EC 1.2.1.3), PaaZ
  paaJ (Bcep1808_0519): Beta-ketoadipyl CoA thiolase (EC 2.3.1.-)
  paaF (Bcep1808_0518): Enoyl-CoA hydratase (EC 4.2.1.17)
  paaY (Bcep1808_0517): thioesterase superfamily protein
  paaK (Bcep1808_0516): Phenylacetate-coenzyme A ligase (EC 6.2.1.30)
Operon paaG
  Site: ATTAACCGACCGGTTGGTCGGA at -88 (score 6.6)
  paaG (Bcep1808_0521): Enoyl-CoA hydratase (EC 4.2.1.17)
Operon paaA-paaB-paaC-paaD-paaE-paaW-paaR
  Site: ATTAACCGACCGGTCGGTTGGT at -62 (score 7.1)
  paaA (Bcep1808_0312): Phenylacetate-CoA oxygenase, PaaA subunit
  paaB (Bcep1808_0311): Phenylacetate-CoA oxygenase, PaaB subunit
  paaC (Bcep1808_0310): Phenylacetate-CoA oxygenase, PaaC subunit
  paaD (Bcep1808_0309): Phenylacetate-CoA oxygenase, PaaD subunit
  paaE (Bcep1808_0308): Probable phenylacetic acid degradation NADH oxidoreductase paaE (EC 1.-.-.-)
  paaW (Bcep1808_0307): Protein of unknown function DUF3658/DUF1835
  paaR (Bcep1808_0306): Transcriptional regulator of phenylacetic acid degradation, TetR family
